enprofylline
Sus scrofa, Comparative Toxicogenomics Database, MeSH C034347

Effects on cell and tissue processes:
- enprofylline results in increased regulation of blood pressure, in Cardiovascular System (PMID 3588054)
- enprofylline results in increased regulation of heart rate, in Heart (PMID 3588054)
